Possible Homo sapiens genes, matched automatically to the figure's text: ERG, ZNF217, BAD, BAX, MDM2, ERBB3

Caption: ZNF217 initiates therapeutic resistance via multiple signaling pathways. Indeed, ZNF217 induces the activation of proliferation (Aurora-A, ERα signaling pathway, PI3K/Akt signaling pathway, LSD1), heterogeneity (TGF-β signaling pathway) and apoptosis inhibition (p53 signaling pathway) which promotes stress resistance associated with treatments, such as tamoxifen, doxorubicin, paclitaxel, and trastuzumab. Other signaling pathways associated with drug resistance such as Wnt and Hedgehog pathways, would be activated by ZNF217, while whether ZNF217 induction of drug resistance through these two pathways need more studies. Attentionally, the PI3K/Akt pathway plays a significant role in ZNF217-induced drug resistance, while triciribine sufficiently reverses this event. Therefore, anti-ZNF217 treatment shows a great potency to reverse therapeutic resistance in cancer.
Paper: ZNF217: the cerberus who fails to guard the gateway to lethal malignancy. Yingpu Li, et al. Am J Cancer Res. 2021;11(7):3378-3405. PMC8332857, F5
Pathway figure: ZNF217: the cerberus who fails to guard the gateway to lethal malignancy
